Complex: Mediator complex 1
Species: Homo sapiens
Database: CORUM
Description: Regulation of transcription by RNA polymerase II (Pol II) is controlled by specific combinations of sequence-specific, DNA binding regulatory transcription factors (TFs) bound to a gene's promoter and enhancer regions. These TFs interact with several multiprotein complexes that remodel the chromatin context of the promoter, integrate signals from multiple TFs to control the frequency of transcription initiation, and regulate the efficiency of transcription elongation. One such complex is the Mediator, an ~2-megadalton complex of 20 to 30 subunits that is believed to function as a molecular bridge by simultaneously interacting with both DNA-bound TFs and Pol II. Several identical subunits appear in protein complexes like DRIP/ARC, CRSP, NAT, PC2, SMCC and Mediator, indicating that unique classes of transcription activators may share common sets or subsets of cofactors.
Synonyms: High-molecular-mass Mediator complex 1; 2MDa Mediator complex 1
Functions: protein binding; nucleus; positive regulation of DNA-templated transcription; regulation of DNA-binding transcription factor activity
Purification: anti bait coimmunoprecipitation; molecular sieving
Reference: PMID 11416138

Subunits (5):
- CCNC (cyclin C): Cyclin-C
- CDK8 (cyclin dependent kinase 8): Cyclin-dependent kinase 8
- MED14 (mediator complex subunit 14): Mediator of RNA polymerase II transcription subunit 14
- MED23 (mediator complex subunit 23): Mediator of RNA polymerase II transcription subunit 23
- MED6 (mediator complex subunit 6): Mediator of RNA polymerase II transcription subunit 6
